One subsystem of iAF1260b, a genome-scale metabolic model of Escherichia coli str. K-12 substr. MG1655: 130 reactions and 66 genes.
The model file names no subsystems; reactions are grouped by the subsystem or pathway that their identifiers have in BiGG, VMH, KEGG or MetaCyc, so a group may be only a fragment of its pathway.

1. 2',3'-cyclic-nucleotide phosphodiesterase (UMP) (periplasm), EC 3.1.4.16
   2',3'-Cyclic UMP + H2O → 3 UMP + H+  (periplasm)
   Genes: cpdB [b4213]

2. 3'-nucleotidase (UMP) (periplasm), EC 3.1.3.6
   3 UMP + H2O → Phosphate + Uridine  (periplasm)
   Genes: cpdB [b4213]

3. 2',3'-cyclic-nucleotide phosphodiesterase (CMP) (periplasm), EC 3.1.4.16
   2',3'-Cyclic CMP + H2O → 3 CMP + H+  (periplasm)
   Genes: cpdB [b4213]

4. 3'-nucleotidase (CMP) (periplasm), EC 3.1.3.6
   3 CMP + H2O → Cytidine + Phosphate  (periplasm)
   Genes: cpdB [b4213]

5. 2',3'-cyclic-nucleotide phosphodiesterase (AMP) (periplasm), EC 3.1.4.16
   2',3'-Cyclic AMP + H2O → 3 AMP + H+  (periplasm)
   Genes: cpdB [b4213]

6. 3'-nucleotidase (AMP) (periplasm), EC 3.1.3.6
   3 AMP + H2O → Adenosine + Phosphate  (periplasm)
   Genes: cpdB [b4213]

7. 2',3'-cyclic-nucleotide phosphodiesterase (GMP) (periplasm), EC 3.1.4.16
   2',3'-Cyclic GMP + H2O → Guanosine 3 phosphate + H+  (periplasm)
   Genes: cpdB [b4213]

8. 3'-nucleotidase (GMP) (periplasm), EC 3.1.3.6
   Guanosine 3 phosphate + H2O → Guanosine + Phosphate  (periplasm)
   Genes: cpdB [b4213]

9. Ap4A hydrolase, EC 3.6.1.41
   P1,P4-Bis(5'-adenosyl) tetraphosphate + H2O → 2 ADP + 2 H+  (cytosol)
   Genes: apaH [b0049]

10. Ap5A hydrolase, EC 3.6.1.61
   P1,P5-Bis(5'-adenosyl) pentaphosphate + H2O → ADP + ATP + 2 H+  (cytosol)
   Genes: apaH [b0049]

11. AMP nucleosidase, EC 3.2.2.4
   AMP + H2O → Adenine + Alpha-D-Ribose 5-phosphate  (cytosol)
   Genes: amn [b1982]

12. Adenine deaminase, EC 3.5.4.2
   Adenine + H2O + H+ → Hypoxanthine + Ammonium  (cytosol)
   Genes: adeD [b3665]

13. Hypoxanthine dehydrogenase, EC 1.17.1.4
   H2O + Hypoxanthine + NAD+ → H+ + NADH + Xanthine  (cytosol)
   Genes: xdhB [b2867] and xdhA [b2866] and xdhC [b2868]

14. Purine-nucleoside phosphorylase (Xanthosine), EC 2.4.2.1, 2.4.2.-
   Phosphate + Xanthosine ⇌ Alpha-D-Ribose 1-phosphate + Xanthine  (cytosol)
   Genes: xapA [b2407]

15. Purine-nucleoside phosphorylase (Adenosine), EC 2.4.2.1
   Adenosine + Phosphate ⇌ Adenine + Alpha-D-Ribose 1-phosphate  (cytosol)
   Genes: deoD [b4384]

16. Adenine phosphoribosyltransferase, EC 2.4.2.8, 2.4.2.7
   Adenine + 5-Phospho-alpha-D-ribose 1-diphosphate → AMP + Diphosphate  (cytosol)
   Genes: apt [b0469]

17. Purine-nucleoside phosphorylase (Deoxyadenosine), EC 2.4.2.1
   Deoxyadenosine + Phosphate ⇌ 2-Deoxy-D-ribose 1-phosphate + Adenine  (cytosol)
   Genes: deoD [b4384]

18. Deoxyuridine phosphorylase, EC 2.4.2.3, 2.4.2.1, 2.4.2.4, 2.4.2.2
   Deoxyuridine + Phosphate ⇌ 2-Deoxy-D-ribose 1-phosphate + Uracil  (cytosol)
   Genes: deoA [b4382] or deoD [b4384]

19. Purine-nucleoside phosphorylase (Deoxyguanosine), EC 2.4.2.1, 2.4.2.4
   Deoxyguanosine + Phosphate ⇌ 2-Deoxy-D-ribose 1-phosphate + Guanine  (cytosol)
   Genes: xapA [b2407] or deoD [b4384]

20. Purine-nucleoside phosphorylase (Deoxyinosine), EC 2.4.2.1, 2.4.2.4
   Deoxyinosine + Phosphate ⇌ 2-Deoxy-D-ribose 1-phosphate + Hypoxanthine  (cytosol)
   Genes: deoD [b4384] or xapA [b2407]

21. Thymidine phosphorylase, EC 2.4.2.4, 2.4.2.2
   Phosphate + Thymidine ⇌ 2-Deoxy-D-ribose 1-phosphate + Thymine  (cytosol)
   Genes: deoA [b4382]

22. Hypoxanthine phosphoribosyltransferase (Hypoxanthine), EC 2.4.2.8
   Hypoxanthine + 5-Phospho-alpha-D-ribose 1-diphosphate → IMP + Diphosphate  (cytosol)
   Genes: gpt [b0238] or hpt [b0125]

23. 5'-nucleotidase (IMP), EC 3.1.3.5, 3.1.3.99
   H2O + IMP → Inosine + Phosphate  (cytosol)
   Genes: umpG [b2744]

24. Inosine hydrolase, EC 3.2.2.8, 3.2.2.2, 3.2.2.1
   H2O + Inosine → Hypoxanthine + D-Ribose  (cytosol)
   Genes: rihC [b0030]

25. Purine-nucleoside phosphorylase (Inosine), EC 2.4.2.15, 2.4.2.1
   Inosine + Phosphate ⇌ Hypoxanthine + Alpha-D-Ribose 1-phosphate  (cytosol)
   Genes: xapA [b2407] or deoD [b4384]

26. Purine-nucleoside phosphorylase (Guanosine), EC 2.4.2.15, 2.4.2.1
   Guanosine + Phosphate ⇌ Guanine + Alpha-D-Ribose 1-phosphate  (cytosol)
   Genes: xapA [b2407] or deoD [b4384]

27. Guanine deaminase, EC 3.5.4.3
   Guanine + H2O + H+ → Ammonium + Xanthine  (cytosol)
   Genes: guaD [b2883]

28. Xanthine dehydrogenase, EC 1.17.1.4
   H2O + NAD+ + Xanthine → H+ + NADH + Urate  (cytosol)
   Genes: xdhA [b2866] and xdhC [b2868] and xdhB [b2867]

29. Xanthine phosphoribosyltransferase, EC 2.4.2.8, 2.4.2.22
   5-Phospho-alpha-D-ribose 1-diphosphate + Xanthine → Diphosphate + Xanthosine 5'-phosphate  (cytosol)
   Genes: gpt [b0238]

30. 5'-nucleotidase (XMP), EC 3.1.3.5
   H2O + Xanthosine 5'-phosphate → Phosphate + Xanthosine  (cytosol)
   Genes: umpG [b2744]

31. Xanthosine hydrolase, EC 3.2.2.1
   H2O + Xanthosine → D-Ribose + Xanthine  (cytosol)
   Genes: rihC [b0030]

32. Guanine phosphoribosyltransferase, EC 2.4.2.8, 2.4.2.7, 2.4.2.22
   Guanine + 5-Phospho-alpha-D-ribose 1-diphosphate → GMP + Diphosphate  (cytosol)
   Genes: hpt [b0125] or gpt [b0238]

33. Guanylate kinase (GMP:ATP), EC 2.7.4.8
   ATP + GMP ⇌ ADP + GDP  (cytosol)
   Genes: gmk [b3648]

34. 5'-nucleotidase (GMP), EC 3.1.3.5
   GMP + H2O → Guanosine + Phosphate  (cytosol)
   Genes: umpG [b2744]

35. Guanosine kinase, EC 2.7.1.73
   ATP + Guanosine → ADP + GMP + H+  (cytosol)
   Genes: gsk [b0477]

36. Pyrimidine-nucleoside phosphorylase (uracil), EC 2.4.2.3, 2.4.2.2
   Phosphate + Uridine ⇌ Alpha-D-Ribose 1-phosphate + Uracil  (cytosol)
   Genes: udp [b3831]

37. Uracil phosphoribosyltransferase, EC 2.4.2.9
   5-Phospho-alpha-D-ribose 1-diphosphate + Uracil → Diphosphate + UMP  (cytosol)
   Genes: upp [b2498]

38. 5'-nucleotidase (UMP), EC 3.1.3.5
   H2O + UMP → Phosphate + Uridine  (cytosol)
   Genes: umpG [b2744] or yjjG [b4374]

39. Uridine kinase (GTP:Uridine), EC 2.7.1.48
   GTP + Uridine → GDP + H+ + UMP  (cytosol)
   Genes: udk [b2066]

40. UMP kinase, EC 2.7.4.4, 2.7.4.22, 2.7.4.14
   ATP + UMP ⇌ ADP + UDP  (cytosol)
   Genes: pyrH [b0171] or cmk [b0910]

41. Insosine kinase, EC 2.7.1.73
   ATP + Inosine → ADP + H+ + IMP  (cytosol)
   Genes: gsk [b0477]

42. ATP amine hydrolysis (spontaneous), EC 3.5.4.17, 3.5.4.18
   ATP + H2O + H+ → ITP + Ammonium  (cytosol)
   Genes: none (spontaneous)

43. Adentylate kinase (ITP)
   AMP + ITP ⇌ ADP + IDP  (cytosol)
   Genes: adk [b0474]

44. Nucleoside-triphosphatase (ITP), EC 3.6.1.5
   H2O + ITP → H+ + IDP + Phosphate  (cytosol)
   Genes: yjjX [b4394] or rsgA [b4161]

45. Nucleoside triphosphate pyrophosphorylase (itp), EC 3.6.1.8, 3.6.1.-, 3.6.1.9
   H2O + ITP → H+ + IMP + Diphosphate  (cytosol)
   Genes: rdgB [b2954]

46. CMP nucleosidase, EC 3.2.2.10
   CMP + H2O → Cytosine + Alpha-D-Ribose 5-phosphate  (cytosol)

47. Cytosine deaminase, EC 3.5.4.1
   Cytosine + H2O + H+ → Ammonium + Uracil  (cytosol)
   Genes: codA [b0337]

48. Adenylate kinase, EC 2.7.4.3
   AMP + ATP ⇌ 2 ADP  (cytosol)
   Genes: adk [b0474]

49. Adentylate kinase (GTP), EC 2.7.4.10, 2.7.4.4
   AMP + GTP ⇌ ADP + GDP  (cytosol)
   Genes: adk [b0474]

50. Adenylate cyclase, EC 4.6.1.1
   ATP → CAMP + Diphosphate  (cytosol)
   Genes: cyaA [b3806]

51. 3',5'-cyclic-nucleotide phosphodiesterase, EC 3.1.4.53, 3.1.4.17
   CAMP + H2O → AMP + H+  (cytosol)
   Genes: dosP [b1489]

52. Cytidylate kinase (CMP), EC 2.7.4.25, 2.7.4.14
   ATP + CMP ⇌ ADP + CDP  (cytosol)
   Genes: cmk [b0910]

53. Nucleoside-diphosphate kinase (ATP:CDP), EC 2.7.4.6
   ATP + CDP ⇌ ADP + CTP  (cytosol)
   Genes: ndk [b2518] or adk [b0474]

54. Nucleoside-triphosphatase (CTP), EC 3.6.1.5, 3.6.1.15
   CTP + H2O → CDP + H+ + Phosphate  (cytosol)
   Genes: rsgA [b4161]

55. Ribonucleoside-diphosphate reductase (CDP), EC 1.17.4.1
   CDP + Reduced thioredoxin → DCDP + H2O + Oxidized thioredoxin  (cytosol)
   Genes: ((nrdA [b2234] and nrdB [b2235]) and trxA [b3781]) or (trxC [b2582] and (nrdA [b2234] and nrdB [b2235]))

56. Cytidylate kinase (dCMP), EC 2.7.4.13, 2.7.4.14, 2.7.4.25
   ATP + DCMP ⇌ ADP + DCDP  (cytosol)
   Genes: cmk [b0910]

57. Nucleoside-diphosphate kinase (ATP:dCDP), EC 2.7.4.6
   ATP + DCDP ⇌ ADP + DCTP  (cytosol)
   Genes: ndk [b2518] or adk [b0474]

58. DCTP deaminase, EC 3.5.4.13
   DCTP + H2O + H+ → DUTP + Ammonium  (cytosol)
   Genes: dcd [b2065]

59. DUTP diphosphatase, EC 3.6.1.-, 3.6.1.23, 3.6.1.9
   DUTP + H2O → DUMP + H+ + Diphosphate  (cytosol)
   Genes: dut [b3640] or nudI [b2251]

60. 5'-nucleotidase (dUMP), EC 3.1.3.5, 3.1.3.89
   DUMP + H2O → Deoxyuridine + Phosphate  (cytosol)
   Genes: yjjG [b4374] or umpG [b2744] or yfbR [b2291]

61. Deoxyuridine kinase (ATP:Deoxyuridine), EC 2.7.1.145, 2.7.1.21
   ATP + Deoxyuridine → ADP + DUMP + H+  (cytosol)
   Genes: tdk [b1238]

62. Uridylate kinase (dUMP), EC 2.7.4.13, 2.7.4.4, 2.7.4.9
   ATP + DUMP ⇌ ADP + DUDP  (cytosol)
   Genes: pyrH [b0171]

63. Nucleoside-diphosphate kinase (ATP:dUDP), EC 2.7.4.6
   ATP + DUDP ⇌ ADP + DUTP  (cytosol)
   Genes: adk [b0474] or ndk [b2518]

64. Thymidylate synthase, EC 2.1.1.45
   DUMP + 5,10-Methylenetetrahydrofolate → 7,8-Dihydrofolate + DTMP  (cytosol)
   Genes: thyA [b2827]

65. DTMP kinase, EC 2.7.4.13, 2.7.4.12, 2.7.4.9
   ATP + DTMP ⇌ ADP + DTDP  (cytosol)
   Genes: tmk [b1098]

66. Nucleoside-diphosphate kinase (ATP:dTDP), EC 2.7.4.6
   ATP + DTDP ⇌ ADP + DTTP  (cytosol)
   Genes: adk [b0474] or ndk [b2518]

67. Nucleoside triphosphate pyrophosphorylase (dttp), EC 3.6.1.19, 3.6.1.9
   DTTP + H2O → DTMP + H+ + Diphosphate  (cytosol)
   Genes: mazG [b2781] or nudI [b2251]

68. 5'-nucleotidase (dTMP), EC 3.1.3.35, 3.1.3.89, 3.1.3.5
   DTMP + H2O → Phosphate + Thymidine  (cytosol)
   Genes: yjjG [b4374] or umpG [b2744] or yfbR [b2291]

69. Thymidine kinase (ATP:thymidine), EC 2.7.1.145, 2.7.1.21
   ATP + Thymidine → ADP + DTMP + H+  (cytosol)
   Genes: tdk [b1238]

70. Nucleoside triphosphate pyrophosphorylase (dctp), EC 3.6.1.9, 3.6.1.12, 3.6.1.65
   DCTP + H2O → DCMP + H+ + Diphosphate  (cytosol)
   Genes: nudG [b1759] or nudI [b2251] or mazG [b2781]

71. 5'-nucleotidase (dCMP), EC 3.1.3.5, 3.1.3.89
   DCMP + H2O → Deoxycytidine + Phosphate  (cytosol)
   Genes: umpG [b2744] or yfbR [b2291]

72. Deoxycytidine deaminase, EC 3.5.4.5
   Deoxycytidine + H2O + H+ → Deoxyuridine + Ammonium  (cytosol)
   Genes: cdd [b2143]

73. Ribonucleoside-diphosphate reductase (CDP) (glutaredoxin)
   CDP + Glutaredoxin (reduced) → DCDP + Glutaredoxin (oxidized) + H2O  (cytosol)
   Genes: (grxA [b0849] and (nrdF [b2676] and nrdE [b2675])) or ((nrdF [b2676] and nrdE [b2675]) and grxD [b1654]) or (grxB [b1064] and (nrdF [b2676] and nrdE [b2675])) or (grxC [b3610] and (nrdF [b2676] and nrdE [b2675]))

74. Nucleoside triphosphate pyrophosphorylase (ctp), EC 3.6.1.8, 3.6.1.9, 3.6.1.65
   CTP + H2O → CMP + H+ + Diphosphate  (cytosol)
   Genes: nudG [b1759] or mazG [b2781]

75. Ribonucleoside-triphosphate reductase (CTP) (flavodoxin)
   CTP + Flavodoxin (reduced) - obsolete → DCTP + Flavodoxin (oxidized) - obsolete + H2O  (cytosol)
   Genes: (nrdD [b4238] and fldB [b2895] and fpr [b3924] and nrdG [b4237]) or (fldA [b0684] and nrdD [b4238]) or (nrdG [b4237] and fpr [b3924] and nrdD [b4238] and fldA [b0684]) or (nrdD [b4238] and fldB [b2895])

76. ADPribose diphosphatase, EC 3.6.1.13
   ADPribose + H2O → AMP + 2 H+ + Alpha-D-Ribose 5-phosphate  (cytosol)
   Genes: nudE [b3397]

77. Gp4G hydrolase
   P1,P4-Bis(5'-guanosyl) tetraphosphate + H2O → 2 GDP + 2 H+  (cytosol)
   Genes: apaH [b0049]

78. GTP amine hydrolysis (spontaneous)
   GTP + H2O + H+ → Ammonium + XTP  (cytosol)
   Genes: none (spontaneous)

79. Nucleoside-triphosphatase (XTP), EC 3.6.1
   H2O + XTP → H+ + Phosphate + XDP  (cytosol)
   Genes: yjjX [b4394]

80. Nucleoside triphosphate pyrophosphorylase (xtp), EC 3.6.1.66, 3.6.1.-
   H2O + XTP → H+ + Diphosphate + Xanthosine 5'-phosphate  (cytosol)
   Genes: rdgB [b2954]

81. Nucleoside-diphosphate kinase (ATP:GDP), EC 2.7.4.6
   ATP + GDP ⇌ ADP + GTP  (cytosol)
   Genes: ndk [b2518] or adk [b0474]

82. Nucleoside-diphosphate kinase (ATP:UDP), EC 2.7.4.6
   ATP + UDP ⇌ ADP + UTP  (cytosol)
   Genes: adk [b0474] or ndk [b2518]

83. Nucleoside triphosphate pyrophosphorylase (utp), EC 3.6.1.8, 3.6.1.9
   H2O + UTP → H+ + Diphosphate + UMP  (cytosol)
   Genes: mazG [b2781]

84. Ribonucleoside-triphosphate reductase (UTP) (flavodoxin)
   Flavodoxin (reduced) - obsolete + UTP → DUTP + Flavodoxin (oxidized) - obsolete + H2O  (cytosol)
   Genes: (nrdG [b4237] and fldA [b0684] and nrdD [b4238] and fpr [b3924]) or (fldB [b2895] and nrdD [b4238]) or (nrdD [b4238] and fldA [b0684]) or (nrdD [b4238] and fldB [b2895] and fpr [b3924] and nrdG [b4237])

85. Nicotinate-nucleotide adenylyltransferase, EC 2.7.7.18, 2.7.7.1
   ATP + H+ + Nicotinate D-ribonucleotide ⇌ Deamino-NAD+ + Diphosphate  (cytosol)
   Genes: nadD [b0639]

86. 5'-nucleotidase (XMP), EC 3.1.3.5
   H2O + Xanthosine 5'-phosphate → Phosphate + Xanthosine  (periplasm)
   Genes: ushA [b0480] or aphA [b4055]

87. 5'-nucleotidase (IMP), EC 3.1.3.5, 3.1.3.99
   H2O + IMP → Inosine + Phosphate  (periplasm)
   Genes: ushA [b0480] or aphA [b4055]

88. 5'-nucleotidase (dIMP) (periplasm)
   DIMP C10H12N4O7P + H2O → Deoxyinosine + Phosphate  (periplasm)
   Genes: ushA [b0480] or aphA [b4055]

89. 5'-nucleotidase (dUMP), EC 3.1.3.5, 3.1.3.89
   DUMP + H2O → Deoxyuridine + Phosphate  (periplasm)
   Genes: ushA [b0480] or aphA [b4055]

90. 5'-nucleotidase (UMP), EC 3.1.3.5
   H2O + UMP → Phosphate + Uridine  (periplasm)
   Genes: ushA [b0480] or aphA [b4055]

91. 5'-nucleotidase (dCMP), EC 3.1.3.5, 3.1.3.89
   DCMP + H2O → Deoxycytidine + Phosphate  (periplasm)
   Genes: ushA [b0480] or aphA [b4055]

92. 5'-nucleotidase (CMP), EC 3.1.3.5, 3.1.3.91
   CMP + H2O → Cytidine + Phosphate  (cytosol)
   Genes: umpG [b2744]

93. Cytidine deaminase, EC 3.5.4.5
   Cytidine + H2O + H+ → Ammonium + Uridine  (cytosol)
   Genes: cdd [b2143]

94. Cytidine kinase (GTP), EC 2.7.1.48, 2.7.1.213
   Cytidine + GTP → CMP + GDP + H+  (cytosol)
   Genes: udk [b2066]

95. 5'-nucleotidase (CMP), EC 3.1.3.5, 3.1.3.91
   CMP + H2O → Cytidine + Phosphate  (periplasm)
   Genes: ushA [b0480] or aphA [b4055]

96. 5'-nucleotidase (dTMP), EC 3.1.3.35, 3.1.3.89, 3.1.3.5
   DTMP + H2O → Phosphate + Thymidine  (periplasm)
   Genes: aphA [b4055] or ushA [b0480]

97. 5'-nucleotidase (dAMP), EC 3.1.3.5, 3.1.3.89
   DAMP + H2O → Deoxyadenosine + Phosphate  (periplasm)
   Genes: ushA [b0480] or aphA [b4055]

98. 5'-nucleotidase (AMP), EC 3.1.3.5
   AMP + H2O → Adenosine + Phosphate  (cytosol)
   Genes: umpG [b2744]

99. Adenosine deaminase, EC 3.5.4.4
   Adenosine + H2O + H+ → Inosine + Ammonium  (cytosol)
   Genes: add [b1623]

100. Adenosine kinase, EC 2.7.1.74, 2.7.1.20
   Adenosine + ATP → ADP + AMP + H+  (cytosol)
   Genes: adk [b0474]

101. 5'-nucleotidase (AMP), EC 3.1.3.5
   AMP + H2O → Adenosine + Phosphate  (periplasm)
   Genes: aphA [b4055] or ushA [b0480]

102. 5'-nucleotidase (dGMP), EC 3.1.3.5, 3.1.3.89
   DGMP + H2O → Deoxyguanosine + Phosphate  (periplasm)
   Genes: aphA [b4055] or ushA [b0480]

103. 5'-nucleotidase (GMP), EC 3.1.3.5
   GMP + H2O → Guanosine + Phosphate  (periplasm)
   Genes: ushA [b0480] or aphA [b4055]

104. Nucleoside-triphosphatase (GTP), EC 3.6.1.5, 3.6.5.5, 3.6.1.15, 3.6.5.3, 3.6.5.1, 3.6.5.2, 3.6.5.6, 3.6.5.4
   GTP + H2O → GDP + H+ + Phosphate  (cytosol)
   Genes: rsgA [b4161]

105. Nucleoside-triphosphatase (GTP) (periplasm), EC 3.6.1.5, 3.6.5.5, 3.6.1.15, 3.6.5.3, 3.6.5.1, 3.6.5.2, 3.6.5.6, 3.6.5.4
   GTP + H2O → GDP + H+ + Phosphate  (periplasm)
   Genes: appA [b0980]

106. Nucleoside triphosphate pyrophosphorylase (gtp), EC 3.6.1.8, 3.6.1.-, 3.6.1.9
   GTP + H2O → GMP + H+ + Diphosphate  (cytosol)
   Genes: mutT [b0099] or mazG [b2781]

107. Nucleoside triphosphate pyrophosphorylase (atp), EC 3.6.1.8, 3.6.1.9
   ATP + H2O → AMP + H+ + Diphosphate  (cytosol)
   Genes: mazG [b2781]

108. Nucleoside triphosphate tripolyhydrolase
   GTP + H2O → Guanosine + Inorganic triphosphate  (cytosol)
   Genes: dgt [b0160]

109. Ribonucleoside-diphosphate reductase (UDP), EC 1.17.4.1
   Reduced thioredoxin + UDP → DUDP + H2O + Oxidized thioredoxin  (cytosol)
   Genes: (trxA [b3781] and (nrdA [b2234] and nrdB [b2235])) or ((nrdA [b2234] and nrdB [b2235]) and trxC [b2582])

110. Ribonucleoside-diphosphate reductase (UDP) (glutaredoxin)
   Glutaredoxin (reduced) + UDP → DUDP + Glutaredoxin (oxidized) + H2O  (cytosol)
   Genes: (grxC [b3610] and (nrdF [b2676] and nrdE [b2675])) or ((nrdF [b2676] and nrdE [b2675]) and grxD [b1654]) or ((nrdF [b2676] and nrdE [b2675]) and grxA [b0849]) or ((nrdF [b2676] and nrdE [b2675]) and grxB [b1064])

111. Ribonucleoside-triphosphate reductase (ATP) (flavodoxin)
   ATP + Flavodoxin (reduced) - obsolete → DATP + Flavodoxin (oxidized) - obsolete + H2O  (cytosol)
   Genes: (fldA [b0684] and nrdD [b4238]) or (fldB [b2895] and nrdD [b4238]) or (nrdG [b4237] and fldB [b2895] and fpr [b3924] and nrdD [b4238]) or (nrdG [b4237] and fpr [b3924] and nrdD [b4238] and fldA [b0684])

112. DATP amine hydrolysis (spontaneous)
   DATP + H2O + H+ → DITP(4-) + Ammonium  (cytosol)
   Genes: none (spontaneous)

113. Nucleoside-triphosphatase (dITP)
   DITP(4-) + H2O → DIDP; 2'-deoxyinosine-5'-diphosphate(3-) + H+ + Phosphate  (cytosol)
   Genes: yjjX [b4394]

114. Nucleoside triphosphate pyrophosphorylase (ditp), EC 3.6.1.66, 3.6.1.-
   DITP(4-) + H2O → DIMP C10H12N4O7P + H+ + Diphosphate  (cytosol)
   Genes: rdgB [b2954]

115. 5'-nucleotidase (dIMP)
   DIMP C10H12N4O7P + H2O → Deoxyinosine + Phosphate  (cytosol)
   Genes: yfbR [b2291] or umpG [b2744]

116. Nucleoside-diphosphate kinase (ATP:dADP), EC 2.7.4.6
   ATP + DADP ⇌ ADP + DATP  (cytosol)
   Genes: ndk [b2518] or adk [b0474]

117. Nucleoside triphosphate pyrophosphorylase (datp), EC 3.6.1.19, 3.6.1.9
   DATP + H2O → DAMP + H+ + Diphosphate  (cytosol)
   Genes: nudB [b1865] or mazG [b2781]

118. Deoxyadenylate kinase, EC 2.7.4.11, 2.7.4.13, 2.7.4.3
   ATP + DAMP ⇌ ADP + DADP  (cytosol)
   Genes: adk [b0474]

119. 5'-nucleotidase (dAMP), EC 3.1.3.5, 3.1.3.89
   DAMP + H2O → Deoxyadenosine + Phosphate  (cytosol)
   Genes: umpG [b2744] or yfbR [b2291]

120. Deoxyadenosine deaminase, EC 3.5.4.4
   Deoxyadenosine + H2O + H+ → Deoxyinosine + Ammonium  (cytosol)
   Genes: add [b1623]

121. Ribonucleoside-triphosphate reductase (GTP) (flavodoxin)
   Flavodoxin (reduced) - obsolete + GTP → DGTP + Flavodoxin (oxidized) - obsolete + H2O  (cytosol)
   Genes: (nrdG [b4237] and fldB [b2895] and fpr [b3924] and nrdD [b4238]) or (nrdD [b4238] and fldB [b2895]) or (nrdG [b4237] and fldA [b0684] and nrdD [b4238] and fpr [b3924]) or (fldA [b0684] and nrdD [b4238])

122. Nucleoside-diphosphate kinase (ATP:dGDP), EC 2.7.4.6
   ATP + DGDP ⇌ ADP + DGTP  (cytosol)
   Genes: adk [b0474] or ndk [b2518]

123. Nucleoside triphosphate pyrophosphorylase (dgtp), EC 3.6.1.-, 3.6.1.19, 3.6.1.9
   DGTP + H2O → DGMP + H+ + Diphosphate  (cytosol)
   Genes: mazG [b2781] or mutT [b0099]

124. Deoxyguanylate kinase (dGMP:ATP), EC 2.7.4.13, 2.7.4.12, 2.7.4.8
   ATP + DGMP ⇌ ADP + DGDP  (cytosol)
   Genes: gmk [b3648]

125. 5'-nucleotidase (dGMP), EC 3.1.3.5, 3.1.3.89
   DGMP + H2O → Deoxyguanosine + Phosphate  (cytosol)
   Genes: umpG [b2744] or yfbR [b2291]

126. Nucleoside triphosphate tripolyhydrolase, EC 3.1.5.1
   DGTP + H2O → Deoxyguanosine + Inorganic triphosphate  (cytosol)
   Genes: dgt [b0160]

127. Ribonucleoside-diphosphate reductase (ADP), EC 1.17.4.1
   ADP + Reduced thioredoxin → DADP + H2O + Oxidized thioredoxin  (cytosol)
   Genes: (trxC [b2582] and (nrdA [b2234] and nrdB [b2235])) or ((nrdA [b2234] and nrdB [b2235]) and trxA [b3781])

128. Ribonucleoside-diphosphate reductase (ADP) (glutaredoxin)
   ADP + Glutaredoxin (reduced) → DADP + Glutaredoxin (oxidized) + H2O  (cytosol)
   Genes: ((nrdE [b2675] and nrdF [b2676]) and grxC [b3610]) or (grxA [b0849] and (nrdE [b2675] and nrdF [b2676])) or (grxD [b1654] and (nrdE [b2675] and nrdF [b2676])) or (grxB [b1064] and (nrdE [b2675] and nrdF [b2676]))

129. Ribonucleoside-diphosphate reductase (GDP), EC 1.17.4.1
   GDP + Reduced thioredoxin → DGDP + H2O + Oxidized thioredoxin  (cytosol)
   Genes: ((nrdB [b2235] and nrdA [b2234]) and trxC [b2582]) or ((nrdB [b2235] and nrdA [b2234]) and trxA [b3781])

130. Ribonucleoside-diphosphate reductase (GDP) (glutaredoxin)
   GDP + Glutaredoxin (reduced) → DGDP + Glutaredoxin (oxidized) + H2O  (cytosol)
   Genes: (grxC [b3610] and (nrdF [b2676] and nrdE [b2675])) or (grxA [b0849] and (nrdF [b2676] and nrdE [b2675])) or ((nrdF [b2676] and nrdE [b2675]) and grxD [b1654]) or (grxB [b1064] and (nrdF [b2676] and nrdE [b2675]))

Subsystem: Nucleotide Salvage Pathway